Acrylamide (part 3 of 4)
Rattus norvegicus, Comparative Toxicogenomics Database, MeSH D020106

- Acrylamide results in increased apoptotic process, in Spinal Cord (PMID 29607694)
- Acrylamide results in increased apoptotic process, in Hepatic Stellate Cells, Cell Line, Transformed (PMID 38740238)
- elaidic acid promotes the reaction [Acrylamide results in increased apoptotic process], in Hepatic Stellate Cells, Cell Line, Transformed (PMID 38740238)
- Taurine inhibits the reaction [Acrylamide results in increased apoptotic process], in Spinal Cord (PMID 29607694)
- 4-phenylbutyric acid inhibits the reaction [Acrylamide promotes the reaction [[elaidic acid affects ATP metabolic process] which results in decreased abundance of Adenosine Triphosphate]], in Hepatic Stellate Cells, Cell Line, Transformed, Mitochondria (PMID 38740238)
- 4-phenylbutyric acid inhibits the reaction [elaidic acid promotes the reaction [[Acrylamide affects ATP metabolic process] which results in decreased abundance of Adenosine Triphosphate]], in Hepatic Stellate Cells, Cell Line, Transformed, Mitochondria (PMID 38740238)
- Acrylamide affects ATP metabolic process, in Hepatic Stellate Cells, Cell Line, Transformed, Mitochondria (PMID 38740238)
- [Acrylamide affects ATP metabolic process] which results in decreased abundance of Adenosine Triphosphate, in Hepatic Stellate Cells, Cell Line, Transformed, Mitochondria (PMID 38740238)
- Acrylamide promotes the reaction [[elaidic acid affects ATP metabolic process] which results in decreased abundance of Adenosine Triphosphate], in Hepatic Stellate Cells, Cell Line, Transformed, Mitochondria (PMID 38740238)
- elaidic acid promotes the reaction [[Acrylamide affects ATP metabolic process] which results in decreased abundance of Adenosine Triphosphate], in Hepatic Stellate Cells, Cell Line, Transformed, Mitochondria (PMID 38740238)
- Acrylamide affects carboxylic acid metabolic process, in Serum (PMID 29658313)
- [Acrylamide affects carboxylic acid metabolic process] which results in increased abundance of dodecanedioic acid, in Serum (PMID 29658313)
- Acrylamide affects cardiac muscle cell development, in Myocytes, Cardiac, Cells, Cultured (PMID 24928766)
- Acrylamide affects carnitine metabolic process, in Serum (PMID 29658313)
- [Acrylamide affects carnitine metabolic process] which results in decreased abundance of isobutyryl-1-carnitine, in Serum (PMID 29658313)
- Acrylamide results in increased cell death, in Epididymis, Spermatozoa (PMID 36598108)
- naringin inhibits the reaction [Acrylamide results in increased cell death], in Epididymis, Spermatozoa (PMID 36598108)
- Acrylamide results in decreased cell migration, in Ganglia, Spinal, Neurons, Cells, Cultured (PMID 36154307)
- ferrostatin-1 inhibits the reaction [Acrylamide results in decreased cell migration], in Ganglia, Spinal, Neurons, Cells, Cultured (PMID 36154307)
- Acrylamide results in decreased cell population proliferation, in Liver, Cell Line (PMID 33582169)
- Acrylamide results in decreased cell population proliferation, in Ganglia, Spinal, Neurons, Cells, Cultured (PMID 36154307)
- ferrostatin-1 inhibits the reaction [Acrylamide results in decreased cell population proliferation], in Ganglia, Spinal, Neurons, Cells, Cultured (PMID 36154307)
- MIR193B mRNA inhibits the reaction [Acrylamide results in decreased cell population proliferation], in Liver, Cell Line (PMID 33582169)
- [Acrylamide co-treated with INS protein] results in decreased cell redox homeostasis, in Liver, Cell Line (PMID 38604440)
- Acrylamide results in decreased cell redox homeostasis, in Liver, Kidney (PMID 38242491)
- alpha-Tocopherol inhibits the reaction [Acrylamide results in decreased cell redox homeostasis], in Liver, Kidney (PMID 38242491)
- 4-phenylbutyric acid inhibits the reaction [Acrylamide promotes the reaction [[elaidic acid affects cellular calcium ion homeostasis] which results in increased abundance of Calcium]], in Hepatic Stellate Cells, Cell Line, Transformed (PMID 38740238)
- 4-phenylbutyric acid inhibits the reaction [elaidic acid promotes the reaction [[Acrylamide affects cellular calcium ion homeostasis] which results in increased abundance of Calcium]], in Hepatic Stellate Cells, Cell Line, Transformed (PMID 38740238)
- Acrylamide affects cellular calcium ion homeostasis, in Hepatic Stellate Cells, Cell Line, Transformed (PMID 38740238)
- [Acrylamide affects cellular calcium ion homeostasis] which results in increased abundance of Calcium, in Hepatic Stellate Cells, Cell Line, Transformed (PMID 38740238)
- Acrylamide promotes the reaction [[elaidic acid affects cellular calcium ion homeostasis] which results in increased abundance of Calcium], in Hepatic Stellate Cells, Cell Line, Transformed (PMID 38740238)
- elaidic acid promotes the reaction [[Acrylamide affects cellular calcium ion homeostasis] which results in increased abundance of Calcium], in Hepatic Stellate Cells, Cell Line, Transformed (PMID 38740238)
- Acrylamide affects cellular iron ion homeostasis, in Ganglia, Spinal, Neurons, Cells, Cultured (PMID 36154307)
- [Acrylamide affects cellular iron ion homeostasis] which results in increased abundance of Iron, in Ganglia, Spinal, Neurons, Cells, Cultured (PMID 36154307)
- [[Acrylamide affects cellular iron ion homeostasis] which results in increased abundance of Iron] which results in increased ferroptosis, in Ganglia, Spinal, Neurons, Cells, Cultured (PMID 36154307)
- ferrostatin-1 inhibits the reaction [[Acrylamide affects cellular iron ion homeostasis] which results in increased abundance of Iron], in Ganglia, Spinal, Neurons, Cells, Cultured (PMID 36154307)
- [2-(2-amino-3-methoxyphenyl)-4H-1-benzopyran-4-one co-treated with acadesine] inhibits the reaction [Acrylamide results in decreased cellular metabolic process], in PC12 Cells (PMID 33545342)
- [2-(2-amino-3-methoxyphenyl)-4H-1-benzopyran-4-one co-treated with glycidamide] inhibits the reaction [Acrylamide results in decreased cellular metabolic process], in PC12 Cells (PMID 33545342)
- 2-(2-amino-3-methoxyphenyl)-4H-1-benzopyran-4-one inhibits the reaction [Acrylamide results in decreased cellular metabolic process], in PC12 Cells (PMID 33545342)
- 6-hydroxy-2,5,7,8-tetramethylchroman-2-carboxylic acid inhibits the reaction [Acrylamide results in decreased cellular metabolic process], in PC12 Cells (PMID 33545342)
- acadesine inhibits the reaction [Acrylamide results in decreased cellular metabolic process], in PC12 Cells (PMID 33545342)
- Acrylamide affects cellular metabolic process, in PC12 Cells (PMID 27920337)
- Acrylamide results in decreased cellular metabolic process, in PC12 Cells (PMID 31971015, 33545342)
- Acrylamide results in decreased cellular metabolic process, in Liver, Cell Line (PMID 33582169)
- Acrylamide results in decreased cellular metabolic process, in Epididymis, Spermatozoa (PMID 38614435)
- Acrylamide results in decreased cellular metabolic process, in Ganglia, Spinal, Neurons, Cells, Cultured (PMID 36154307)
- Acrylamide results in decreased cellular metabolic process, in Ganglia, Spinal, Schwann Cells, Cells, Cultured (PMID 36154307)
- Acrylamide results in decreased cellular metabolic process, in Hepatic Stellate Cells, Cell Line, Transformed (PMID 38740238)
- allyl sulfide inhibits the reaction [Acrylamide results in decreased cellular metabolic process], in PC12 Cells (PMID 33545342)
- bisindolylmaleimide I inhibits the reaction [Acrylamide results in decreased cellular metabolic process], in PC12 Cells (PMID 33545342)
- chloroquine diphosphate promotes the reaction [Acrylamide results in decreased cellular metabolic process], in PC12 Cells (PMID 33545342)
- CYP2E1 protein affects the reaction [Acrylamide results in decreased cellular metabolic process], in PC12 Cells (PMID 33545342)
- elaidic acid promotes the reaction [Acrylamide results in decreased cellular metabolic process], in Hepatic Stellate Cells, Cell Line, Transformed (PMID 38740238)
- epigallocatechin gallate inhibits the reaction [Acrylamide affects cellular metabolic process], in PC12 Cells (PMID 27920337)
- Go 6976 inhibits the reaction [Acrylamide results in decreased cellular metabolic process], in PC12 Cells (PMID 33545342)
- MIR193B mRNA inhibits the reaction [Acrylamide results in decreased cellular metabolic process], in Liver, Cell Line (PMID 33582169)
- notoginsenoside R1 inhibits the reaction [Acrylamide results in decreased cellular metabolic process], in PC12 Cells (PMID 31971015)
- PRKCA protein affects the reaction [Acrylamide results in decreased cellular metabolic process], in PC12 Cells (PMID 33545342)
- PRKCD protein affects the reaction [Acrylamide results in decreased cellular metabolic process], in PC12 Cells (PMID 33545342)
- rottlerin inhibits the reaction [Acrylamide results in decreased cellular metabolic process], in PC12 Cells (PMID 33545342)
- [Acrylamide co-treated with Aluminum Chloride] results in increased cellular response to DNA damage stimulus, in Kidney (PMID 25858877)
- Acrylamide results in increased cellular response to DNA damage stimulus, in Kidney (PMID 25858877)
- Acrylamide results in increased cellular response to DNA damage stimulus, in Liver (PMID 26686995)
- Acrylamide results in increased cellular response to DNA damage stimulus, in Hepatocytes, Cells, Cultured (PMID 34743026)
- Acrylamide results in increased cellular response to DNA damage stimulus, in Cerebral Cortex (PMID 28056603)
- [Acrylamide results in increased cellular response to DNA damage stimulus] which results in increased abundance of Guanine analog, in Hepatocytes, Cells, Cultured (PMID 34743026)
- epigallocatechin gallate inhibits the reaction [Acrylamide results in increased cellular response to DNA damage stimulus], in Cerebral Cortex (PMID 28056603)
- Acrylamide affects cerebellar Purkinje cell layer structural organization, in Cerebellum, Purkinje Cells (PMID 33421551)
- [Acrylamide co-treated with INS protein] results in decreased cholesterol homeostasis, in Liver, Cell Line (PMID 38604440)
- Acrylamide results in decreased cholesterol homeostasis, in Plasma (PMID 29913234)
- [Acrylamide results in decreased cholesterol homeostasis] which results in increased abundance of Cholesterol, in Plasma (PMID 29913234)
- boric acid inhibits the reaction [Acrylamide results in decreased cholesterol homeostasis], in Plasma (PMID 29913234)
- boric acid inhibits the reaction [[Acrylamide results in decreased cholesterol homeostasis] which results in increased abundance of Cholesterol], in Plasma (PMID 29913234)
- Acrylamide affects cholesterol metabolic process, in Serum (PMID 29658313)
- [Acrylamide affects cholesterol metabolic process] which results in decreased abundance of Cholesterol, HDL, in Serum (PMID 29658313)
- [Acrylamide affects cholesterol metabolic process] which results in increased abundance of Cholesterol, in Serum (PMID 29658313)
- [Acrylamide affects cholesterol metabolic process] which results in increased abundance of Cholesterol, LDL, in Serum (PMID 29658313)
- Acrylamide affects citrate metabolic process, in Serum (PMID 29658313)
- [Acrylamide affects citrate metabolic process] which results in decreased abundance of Citric Acid, in Serum (PMID 29658313)
- Acrylamide affects creatinine metabolic process, in Serum (PMID 38348719)
- [Acrylamide affects creatinine metabolic process] which results in increased abundance of Creatinine, in Serum (PMID 38348719)
- Acrylamide results in decreased creatinine metabolic process, in Plasma (PMID 29913234)
- [Acrylamide results in decreased creatinine metabolic process] which results in increased abundance of Creatinine, in Plasma (PMID 29913234)
- boric acid inhibits the reaction [Acrylamide results in decreased creatinine metabolic process], in Plasma (PMID 29913234)
- boric acid inhibits the reaction [[Acrylamide results in decreased creatinine metabolic process] which results in increased abundance of Creatinine], in Plasma (PMID 29913234)
- vinpocetine inhibits the reaction [[Acrylamide affects creatinine metabolic process] which results in increased abundance of Creatinine], in Serum (PMID 38348719)
- Acrylamide promotes the reaction [[elaidic acid results in increased detection of oxidative stress] which results in decreased abundance of Glutathione], in Hepatic Stellate Cells, Cell Line, Transformed (PMID 38740238)
- Acrylamide promotes the reaction [[elaidic acid results in increased detection of oxidative stress] which results in increased abundance of Reactive Oxygen Species], in Hepatic Stellate Cells, Cell Line, Transformed (PMID 38740238)
- Acrylamide results in increased detection of oxidative stress, in Sciatic Nerve (PMID 25199698)
- Acrylamide results in increased detection of oxidative stress, in Brain (PMID 25199698)
- Acrylamide results in increased detection of oxidative stress, in Spinal Cord (PMID 36657526)
- Acrylamide results in increased detection of oxidative stress, in Testis (PMID 38614435)
- Acrylamide results in increased detection of oxidative stress, in Kidney (PMID 38348719)
- Acrylamide results in increased detection of oxidative stress, in Hepatic Stellate Cells, Cell Line, Transformed (PMID 38740238)
- [Acrylamide results in increased detection of oxidative stress] which results in decreased abundance of Glutathione, in Spinal Cord (PMID 36657526)
- [Acrylamide results in increased detection of oxidative stress] which results in decreased abundance of Glutathione, in Kidney (PMID 38348719)
- [Acrylamide results in increased detection of oxidative stress] which results in decreased abundance of Glutathione, in Hepatic Stellate Cells, Cell Line, Transformed (PMID 38740238)
- [Acrylamide results in increased detection of oxidative stress] which results in increased abundance of Malondialdehyde, in Testis (PMID 38614435)
- [Acrylamide results in increased detection of oxidative stress] which results in increased abundance of Malondialdehyde, in Kidney (PMID 38348719)
- [Acrylamide results in increased detection of oxidative stress] which results in increased abundance of Malondialdehyde, in Hepatic Stellate Cells, Cell Line, Transformed (PMID 38740238)
- [Acrylamide results in increased detection of oxidative stress] which results in increased abundance of Nitric Oxide, in Testis (PMID 38614435)
- [Acrylamide results in increased detection of oxidative stress] which results in increased abundance of Reactive Oxygen Species, in Hepatic Stellate Cells, Cell Line, Transformed (PMID 38740238)
- Curcumin inhibits the reaction [Acrylamide results in increased detection of oxidative stress], in Sciatic Nerve (PMID 25199698)
- Curcumin inhibits the reaction [Acrylamide results in increased detection of oxidative stress], in Brain (PMID 25199698)
- elaidic acid promotes the reaction [[Acrylamide results in increased detection of oxidative stress] which results in decreased abundance of Glutathione], in Hepatic Stellate Cells, Cell Line, Transformed (PMID 38740238)
- elaidic acid promotes the reaction [[Acrylamide results in increased detection of oxidative stress] which results in increased abundance of Malondialdehyde], in Hepatic Stellate Cells, Cell Line, Transformed (PMID 38740238)
- elaidic acid promotes the reaction [[Acrylamide results in increased detection of oxidative stress] which results in increased abundance of Reactive Oxygen Species], in Hepatic Stellate Cells, Cell Line, Transformed (PMID 38740238)
- geraniol inhibits the reaction [Acrylamide results in increased detection of oxidative stress], in Sciatic Nerve (PMID 25199698)
- geraniol inhibits the reaction [Acrylamide results in increased detection of oxidative stress], in Brain (PMID 25199698)
- Rutin inhibits the reaction [[Acrylamide results in increased detection of oxidative stress] which results in decreased abundance of Glutathione], in Spinal Cord (PMID 36657526)
- vinpocetine inhibits the reaction [[Acrylamide results in increased detection of oxidative stress] which results in decreased abundance of Glutathione], in Kidney (PMID 38348719)
- vinpocetine inhibits the reaction [[Acrylamide results in increased detection of oxidative stress] which results in increased abundance of Malondialdehyde], in Kidney (PMID 38348719)
- Acrylamide results in increased DNA catabolic process, endonucleolytic, in Testis (PMID 37987225)
- [Acrylamide results in increased DNA catabolic process, endonucleolytic] which results in increased abundance of H2AX protein, in Testis (PMID 37987225)
- Selenium inhibits the reaction [[Acrylamide results in increased DNA catabolic process, endonucleolytic] which results in increased abundance of H2AX protein], in Testis (PMID 37987225)
- Acrylamide results in increased DNA modification, in Testis (PMID 37987225)
- [Acrylamide results in increased DNA modification] which results in increased abundance of 8-Hydroxy-2'-Deoxyguanosine, in Testis (PMID 37987225)
- Selenium inhibits the reaction [[Acrylamide results in increased DNA modification] which results in increased abundance of 8-Hydroxy-2'-Deoxyguanosine], in Testis (PMID 37987225)
- Acrylamide results in decreased dopamine biosynthetic process, in Brain (PMID 25199698)
- Curcumin inhibits the reaction [Acrylamide results in decreased dopamine biosynthetic process], in Brain (PMID 25199698)
- Acrylamide affects fatty acid metabolic process, in Serum (PMID 29658313)
- [Acrylamide affects fatty acid metabolic process] which results in decreased abundance of Docosahexaenoic Acids, in Serum (PMID 29658313)
- [Acrylamide affects fatty acid metabolic process] which results in decreased abundance of Eicosapentaenoic Acid, in Serum (PMID 29658313)
- Acrylamide results in increased ferroptosis, in Ganglia, Spinal, Neurons, Cells, Cultured (PMID 36154307)
- [Acrylamide results in increased ferroptosis] which results in decreased expression of SLC7A11 mRNA, in Ganglia, Spinal, Neurons, Cells, Cultured (PMID 36154307)
- Acrylamide results in decreased glucose homeostasis, in Plasma (PMID 29913234)
- [Acrylamide results in decreased glucose homeostasis] which results in increased abundance of Glucose, in Plasma (PMID 29913234)
- boric acid inhibits the reaction [Acrylamide results in decreased glucose homeostasis], in Plasma (PMID 29913234)
- boric acid inhibits the reaction [[Acrylamide results in decreased glucose homeostasis] which results in increased abundance of Blood Glucose], in Plasma (PMID 29913234)
- [Acrylamide co-treated with Aluminum Chloride] results in decreased glutathione biosynthetic process, in Kidney (PMID 25858877)
- Acrylamide results in decreased glutathione biosynthetic process, in Kidney (PMID 25858877)
- Acrylamide affects glutathione metabolic process, in Erythrocytes (PMID 25934431)
- Acrylamide affects glutathione metabolic process, in PC12 Cells (PMID 28137608)
- Acrylamide affects glutathione metabolic process, in Testis (PMID 36598108, 37987225)
- Acrylamide affects glutathione metabolic process, in Ganglia, Spinal, Neurons, Cells, Cultured (PMID 36154307)
- Acrylamide affects glutathione metabolic process, in Cerebral Cortex (PMID 38043637)
- [Acrylamide affects glutathione metabolic process] which results in decreased abundance of Glutathione, in Erythrocytes (PMID 25934431)
- [Acrylamide affects glutathione metabolic process] which results in decreased abundance of Glutathione, in PC12 Cells (PMID 27920337, 28137608)
- [Acrylamide affects glutathione metabolic process] which results in decreased abundance of Glutathione, in Testis (PMID 36598108, 37987225)
- [Acrylamide affects glutathione metabolic process] which results in decreased abundance of Glutathione, in Ganglia, Spinal, Neurons, Cells, Cultured (PMID 36154307)
- [Acrylamide affects glutathione metabolic process] which results in decreased abundance of Glutathione, in Cerebral Cortex (PMID 38043637)
- Acrylamide results in increased glutathione metabolic process, in PC12 Cells (PMID 29426002)
- Acrylamide results in increased glutathione metabolic process, in Blood (PMID 29913234)
- Acrylamide results in increased glutathione metabolic process, in Kidney (PMID 29913234)
- Acrylamide results in increased glutathione metabolic process, in Liver (PMID 29913234)
- Acrylamide results in increased glutathione metabolic process, in Brain (PMID 29913234)
- Acrylamide results in increased glutathione metabolic process, in Lung (PMID 29913234)
- Acrylamide results in increased glutathione metabolic process, in Testis (PMID 29913234)
- [Acrylamide results in increased glutathione metabolic process] which results in decreased abundance of Glutathione, in PC12 Cells (PMID 29426002)
- [Acrylamide results in increased glutathione metabolic process] which results in decreased abundance of Glutathione, in Blood (PMID 29913234)
- [Acrylamide results in increased glutathione metabolic process] which results in decreased abundance of Glutathione, in Kidney (PMID 29913234)
- [Acrylamide results in increased glutathione metabolic process] which results in decreased abundance of Glutathione, in Liver (PMID 29913234)
- [Acrylamide results in increased glutathione metabolic process] which results in decreased abundance of Glutathione, in Brain (PMID 29913234)
- [Acrylamide results in increased glutathione metabolic process] which results in decreased abundance of Glutathione, in Lung (PMID 29913234)
- [Acrylamide results in increased glutathione metabolic process] which results in decreased abundance of Glutathione, in Testis (PMID 29913234)
- [Aluminum Chloride co-treated with Acrylamide] affects glutathione metabolic process, in Erythrocytes (PMID 25934431)
- [[Aluminum Chloride co-treated with Acrylamide] affects glutathione metabolic process] which results in decreased abundance of Glutathione, in Erythrocytes (PMID 25934431)
- Azithromycin inhibits the reaction [[Acrylamide affects glutathione metabolic process] which results in decreased abundance of Glutathione], in Cerebral Cortex (PMID 38043637)
- boric acid inhibits the reaction [Acrylamide results in increased glutathione metabolic process], in Blood (PMID 29913234)
- boric acid inhibits the reaction [Acrylamide results in increased glutathione metabolic process], in Kidney (PMID 29913234)
- boric acid inhibits the reaction [Acrylamide results in increased glutathione metabolic process], in Liver (PMID 29913234)
- boric acid inhibits the reaction [Acrylamide results in increased glutathione metabolic process], in Brain (PMID 29913234)
- boric acid inhibits the reaction [Acrylamide results in increased glutathione metabolic process], in Lung (PMID 29913234)
- boric acid inhibits the reaction [[Acrylamide results in increased glutathione metabolic process] which results in decreased abundance of Glutathione], in Blood (PMID 29913234)
- boric acid inhibits the reaction [[Acrylamide results in increased glutathione metabolic process] which results in decreased abundance of Glutathione], in Kidney (PMID 29913234)
- boric acid inhibits the reaction [[Acrylamide results in increased glutathione metabolic process] which results in decreased abundance of Glutathione], in Liver (PMID 29913234)
- boric acid inhibits the reaction [[Acrylamide results in increased glutathione metabolic process] which results in decreased abundance of Glutathione], in Brain (PMID 29913234)
- boric acid inhibits the reaction [[Acrylamide results in increased glutathione metabolic process] which results in decreased abundance of Glutathione], in Lung (PMID 29913234)
- epigallocatechin gallate inhibits the reaction [[Acrylamide affects glutathione metabolic process] which results in decreased abundance of Glutathione], in PC12 Cells (PMID 27920337)
- ferrostatin-1 inhibits the reaction [[Acrylamide affects glutathione metabolic process] which results in decreased abundance of Glutathione], in Ganglia, Spinal, Neurons, Cells, Cultured (PMID 36154307)
- naringin inhibits the reaction [[Acrylamide affects glutathione metabolic process] which results in decreased abundance of Glutathione], in Testis (PMID 36598108)
- Selenium inhibits the reaction [[Acrylamide affects glutathione metabolic process] which results in decreased abundance of Glutathione], in Testis (PMID 37987225)
- Silymarin inhibits the reaction [Acrylamide affects glutathione metabolic process], in PC12 Cells (PMID 28137608)
- Silymarin inhibits the reaction [[Acrylamide affects glutathione metabolic process] which results in decreased abundance of Glutathione], in PC12 Cells (PMID 28137608)
- Vitamin E inhibits the reaction [[Acrylamide affects glutathione metabolic process] which results in decreased abundance of Glutathione], in Cerebral Cortex (PMID 38043637)
- [Acrylamide co-treated with Aluminum Chloride] results in decreased glutathione peroxidase activity, in Kidney (PMID 25858877)
- Acrylamide results in decreased glutathione peroxidase activity, in Kidney (PMID 25858877)
- Acrylamide results in decreased glutathione peroxidase activity, in Testis (PMID 36598108, 37987225)
- naringin inhibits the reaction [Acrylamide results in decreased glutathione peroxidase activity], in Testis (PMID 36598108)
- Selenium inhibits the reaction [Acrylamide results in decreased glutathione peroxidase activity], in Testis (PMID 37987225)
- Acrylamide affects glycogen metabolic process, in Liver (PMID 31644924)
- [Acrylamide affects glycogen metabolic process] which results in decreased abundance of Glycogen, in Liver (PMID 31644924)
- [Acrylamide co-treated with Aluminum Chloride] results in decreased lactate dehydrogenase activity, in Kidney (PMID 25858877)
- [Acrylamide co-treated with Aluminum Chloride] results in increased lactate dehydrogenase activity, in Plasma (PMID 25858877)
- Acrylamide results in decreased lactate dehydrogenase activity, in Kidney (PMID 25858877)
- Acrylamide results in increased lactate dehydrogenase activity, in Plasma (PMID 25858877)
- Acrylamide results in increased lactate dehydrogenase activity, in Spinal Cord (PMID 36657526)
- Rutin inhibits the reaction [Acrylamide results in increased lactate dehydrogenase activity], in Spinal Cord (PMID 36657526)
- Acrylamide results in increased L-aspartate:2-oxoglutarate aminotransferase activity, in Serum (PMID 29658313)
- Acrylamide results in increased leukocyte chemotaxis involved in inflammatory response, in Liver (PMID 25934431)
- [Aluminum Chloride co-treated with Acrylamide] results in increased leukocyte chemotaxis involved in inflammatory response, in Liver (PMID 25934431)
- Acrylamide results in increased leukocyte migration involved in inflammatory response, in Kidney (PMID 38348719)
- vinpocetine inhibits the reaction [Acrylamide results in increased leukocyte migration involved in inflammatory response], in Kidney (PMID 38348719)
- [Acrylamide co-treated with Aluminum Chloride] results in increased lipid catabolic process, in Kidney (PMID 25858877)
- Acrylamide results in increased lipid catabolic process, in Kidney (PMID 25858877)
- Acetylcysteine inhibits the reaction [Acrylamide results in increased lipid oxidation], in PC12 Cells (PMID 29426002)
- Acetylcysteine inhibits the reaction [[Acrylamide results in increased lipid oxidation] which results in increased abundance of Malondialdehyde], in PC12 Cells (PMID 29426002)
- Acrylamide results in increased lipid oxidation, in Erythrocytes (PMID 25934431)
- Acrylamide results in increased lipid oxidation, in PC12 Cells (PMID 28137608, 29426002)
- Acrylamide results in increased lipid oxidation, in Blood (PMID 29913234)
- Acrylamide results in increased lipid oxidation, in Kidney (PMID 29913234)
- Acrylamide results in increased lipid oxidation, in Liver (PMID 29913234)
- Acrylamide results in increased lipid oxidation, in Heart (PMID 29913234)
- Acrylamide results in increased lipid oxidation, in Brain (PMID 29913234)
- Acrylamide results in increased lipid oxidation, in Lung (PMID 29913234)
- Acrylamide results in increased lipid oxidation, in Testis (PMID 29913234, 37987225)
- Acrylamide results in increased lipid oxidation, in Ganglia, Spinal, Neurons, Cells, Cultured (PMID 36154307)
- Acrylamide results in increased lipid oxidation, in Cerebral Cortex (PMID 38043637)
- Acrylamide results in increased lipid oxidation, in Hepatic Stellate Cells, Cell Line, Transformed (PMID 38740238)
- [Acrylamide results in increased lipid oxidation] which results in increased abundance of Malondialdehyde, in Erythrocytes (PMID 25934431)
- [Acrylamide results in increased lipid oxidation] which results in increased abundance of Malondialdehyde, in PC12 Cells (PMID 28137608, 29426002)
- [Acrylamide results in increased lipid oxidation] which results in increased abundance of Malondialdehyde, in Blood (PMID 29913234)
- [Acrylamide results in increased lipid oxidation] which results in increased abundance of Malondialdehyde, in Kidney (PMID 29913234)
- [Acrylamide results in increased lipid oxidation] which results in increased abundance of Malondialdehyde, in Liver (PMID 29913234)
